# early endosome antigen 1
KEGG ortholog K12478
Symbol: EEA1

Pathways
* Endocytosis (map04144)
* Phagosome (map04145)
* Tuberculosis (map05152)

Functional classification
* KEGG Orthology (KO) > Brite Hierarchies > Protein families: genetic information processing > Membrane trafficking
* Membrane trafficking > Endocytosis > Rab GTPases and associated proteins > Rab associated proteins
* Membrane trafficking > Protein recycling > Rab GTPases and associated proteins > Other Rab GTPase associated proteins

Genes in model organisms
* Homo sapiens (human): EEA1
* Mus musculus (house mouse): Eea1
* Caenorhabditis elegans (nematode): eea-1
* Rattus norvegicus (rat): Eea1
* Danio rerio (zebrafish): eea1

References
* Mishra A et al. Structural basis for Rab GTPase recognition and endosome tethering by the C2H2 zinc finger of Early Endosomal Autoantigen 1 (EEA1). Proc Natl Acad Sci U S A 107:10866-71 (2010) doi:10.1073/pnas.1000843107
